# 2-AminoAMP
KEGG compound C01655

Properties
  Formula: C10H15N6O6P
  Exact mass: 346.0791
  Mol weight: 346.2365

Cross-references
  PubChem: 4804
  ChEBI: 1012
  NIKKAJI: J2.733.966B
